Otsujito extract (JP18)
KEGG drug D06926
Also called: Otsujito

Properties:
* Component: Rhubarb, Glycyrrhiza, Bupleurum root, Scutellaria root, Cimicifuga rhizome, Japanese angelica root

Efficacy:
* Hemorrhoid, Hemostatic, Laxative

Classification:
* Therapeutic category of drugs in Japan > 5  Crude drugs and Chinese medicine formulations > 52  Traditional Chinese medicines > 520  Traditional Chinese medicines > 5200  Traditional Chinese medicines
* Classification of Japanese OTC drugs > Kampo preparations > 78 Kampo formulas (210 formulas)
* Risk category of Japanese OTC drugs > Second-class OTC drugs > TCM formulas > Otsujito
* Traditional Chinese Medicine in Japan > Formulas > Purgative formulas > Purgative formulas
* Traditional Chinese Medicine in Japan > Formulas > Formulas for clearing heat > Formulas for clearing heat
* Traditional Chinese Medicine in Japan > Formulas > Other formulas > Formulas for hemorrhoid treatment
* Drugs listed in the Japanese Pharmacopoeia > Crude drugs

Comment:
* Therapeutic category: 5200
* Product: D06926<JP>

Cross-references:
* PubChem: 51091268
